isothiazolidinone
Homo sapiens, Comparative Toxicogenomics Database, MeSH C512915

Isothiazolidinone analog results in decreased activity of protein:
- PTPN1 (PMID 17028182)
